3-(4-chloro-3-nitrolphenyl)-1,2,3-oxadiazolium-5-olate
Homo sapiens, Comparative Toxicogenomics Database, MeSH C524256

Effects on cell and tissue processes:
- [Galactose results in increased susceptibility to 3-(4-chloro-3-nitrolphenyl)-1,2,3-oxadiazolium-5-olate] which affects aerobic respiration, in Hep G2 Cells, Mitochondria (PMID 27417255)
- [Glucose co-treated with 3-(4-chloro-3-nitrolphenyl)-1,2,3-oxadiazolium-5-olate] affects aerobic respiration, in Hep G2 Cells, Mitochondria (PMID 27417255)
- [Galactose results in increased susceptibility to 3-(4-chloro-3-nitrolphenyl)-1,2,3-oxadiazolium-5-olate] which results in increased cell death, in Hep G2 Cells (PMID 27417255)
- [Glucose co-treated with 3-(4-chloro-3-nitrolphenyl)-1,2,3-oxadiazolium-5-olate] results in increased cell death, in Hep G2 Cells (PMID 27417255)
- [Galactose results in increased susceptibility to 3-(4-chloro-3-nitrolphenyl)-1,2,3-oxadiazolium-5-olate] which results in decreased cell population proliferation, in Hep G2 Cells (PMID 27417255)
- [Glucose co-treated with 3-(4-chloro-3-nitrolphenyl)-1,2,3-oxadiazolium-5-olate] results in decreased cell population proliferation, in Hep G2 Cells (PMID 27417255)
